7-Methylxanthine (cpd15069) in ModelSEED biochemistry

formula C6H6N4O2, charge 0, mass 166.0; SMILES Cn1cnc2[nH]c(=O)[nH]c(=O)c21; InChIKey PFWLFWPASULGAN-UHFFFAOYSA-N

Synonyms: 3,7-dihydro-7-methyl-1H-purine-2,6-dione; 7-Methylxanthin; 7-methyl-3,7-dihydro-1H-purine-2,6-dione; Heteroxanthin; Heteroxanthine; heteroxanthine

KEGG C16353; MetaCyc 7-METHYLXANTHINE; ChEBI 48991

Formed in:
- H2O + 7-Methylxanthosine <=> H+ + D-Ribose + 7-Methylxanthine (rxn07708, EC 3.2.2.25)
- NADH + O2 + H+ + Paraxanthine => H2O + NAD + Formaldehyde + 7-Methylxanthine (rxn07747, EC 1.13.12.-)
- NADPH + O2 + H+ + Paraxanthine => H2O + NADP + Formaldehyde + 7-Methylxanthine (rxn07748, EC 1.13.12.-)
- NADH + O2 + H+ + Theobromine => H2O + NAD + Formaldehyde + 7-Methylxanthine (rxn07751, EC 1.13.12.-)
- NADPH + O2 + H+ + Theobromine => H2O + NADP + Formaldehyde + 7-Methylxanthine (rxn07752, EC 1.13.12.-)
- H2O + 7-Methylxanthosine <=> H+ + 7-Methylxanthine + beta-D-Ribofuranose (rxn15707, EC 3.2.2.25)
- H2O + 7-Methylxanthosine <=> H+ + 7-Methylxanthine + RIBOSE (rxn24323, EC 3.2.2.25)
- O2 + H+ + Theobromine + NADH-P-OR-NOP <=> H2O + Formaldehyde + 7-Methylxanthine + NAD-P-OR-NOP (rxn43164)
- O2 + H+ + Paraxanthine + NADH-P-OR-NOP <=> H2O + Formaldehyde + 7-Methylxanthine + NAD-P-OR-NOP (rxn44936)
Consumed in:
- S-Adenosyl-L-methionine + 7-Methylxanthine <=> S-Adenosyl-homocysteine + H+ + Theobromine (rxn07709, EC 2.1.1.159, 2.1.1.160)
- S-Adenosyl-L-methionine + 7-Methylxanthine <=> S-Adenosyl-homocysteine + H+ + Paraxanthine (rxn07712)
- NADH + O2 + H+ + 7-Methylxanthine => H2O + NAD + Formaldehyde + XAN (rxn07755, EC 1.14.13.128)
- NADPH + O2 + H+ + 7-Methylxanthine => H2O + NADP + Formaldehyde + XAN (rxn07756, EC 1.14.13.128)
- H2O + O2 + 7-Methylxanthine => H2O2 + 7-Methyluric acid (rxn07769, EC 1.17.3.2)
- O2 + H+ + 7-Methylxanthine + NADH-P-OR-NOP <=> H2O + Formaldehyde + XAN + NAD-P-OR-NOP (rxn21901, EC 1.14.13.128)